Reaction: L-phenylalanine racemase (ATP-hydrolysing)
KEGG reaction R00686

Equation:
ATP + L-Phenylalanine + H2O <=> AMP + Diphosphate + D-Phenylalanine

Compounds:
* H2O (C00001, H2O)
* ATP (C00002, C10H16N5O13P3)
* Diphosphate (C00013, H4P2O7)
* AMP (C00020, C10H14N5O7P)
* L-Phenylalanine (C00079, C9H11NO2)
* D-Phenylalanine (C02265, C9H11NO2)

Substrate-product pairs:
* L-Phenylalanine / D-Phenylalanine (RC00302)

Pathways:
* Phenylalanine metabolism (map00360)
* D-Amino acid metabolism (map00470)
* Metabolic pathways (map01100)

Enzymes:
* phenylalanine racemase (ATP-hydrolysing) (EC 5.1.1.11)

Comment:
* multi-step reaction (ligating L-phenylalanine and [enzyme]-thiol, epimerizing and thioester-hydrolysing)

Cross-references:
* RHEA: 20204
